# PK4

Organism: Plasmodium falciparum
Source: iPTMnet
Note: the organism is that of the substrates

Substrates (phosphorylation sites) (1):
- eIF2alpha (eukaryotic translation initiation factor 2 subunit alpha): S59 (UniProt); PMID 19435497
